Organism: Zymomonas mobilis subsp. mobilis (strain ATCC 31821 / ZM4 / CP4)

Member: 7-cyano-7-deazaguanine synthase, gene queC (ZMO1023), UniProt Q5NNR3, EC 6.3.4.20
  7-carboxy-7-carbaguanine + NH4(+) + 2 ATP => 7-cyano-7-carbaguanine + 2 AMP + 2 diphosphate + 2 H(+) [RHEA:27982]
  7-carboxy-7-carbaguanine + ATP + H(+) => 7-carboxyadenylyl-7-carbaguanine + diphosphate [RHEA:85175]
  7-carboxyadenylyl-7-carbaguanine + NH4(+) => 7-amido-7-carbaguanine + AMP + 2 H(+) [RHEA:85179]
  7-amido-7-carbaguanine + ATP => 7-iminomethyladenylyl-7-carbaguanine + diphosphate [RHEA:85183]
  7-iminomethyladenylyl-7-carbaguanine => 7-cyano-7-carbaguanine + AMP + H(+) [RHEA:85187]
  Cofactors: Zn(2+)
  Evidence for the pathway: by sequence model

Pathway: 7-cyano-7-deazaguanine biosynthesis (purine metabolism) in Zymomonas mobilis subsp. mobilis (strain ATCC 31821 / ZM4 / CP4).
